An enzyme

## Reaction
- beta-D-fructose 2,6-bisphosphate + H2O = beta-D-fructofuranose 2-phosphate + phosphate

## Reactions in KEGG
- beta-D-Fructose 2,6-bisphosphate + H2O <=> beta-D-Fructose 2-phosphate + Orthophosphate (R02730)

## Substrates
- beta-D-fructose 2,6-bisphosphate; H2O

## Products
- beta-D-fructofuranose 2-phosphate; phosphate

## Pathways
- Fructose and mannose metabolism (map00051)
- Metabolic pathways (map01100)

Name of this enzyme: fructose-2,6-bisphosphate 6-phosphatase
EC 3.1.3.54
Class: Hydrolases > Acting on ester bonds > Phosphoric-monoester hydrolases
Systematic name: beta-D-fructose-2,6-bisphosphate 6-phosphohydrolase
Also called: fructose 2,6-bisphosphate-6-phosphohydrolase; fructose-2,6-bisphosphate 6-phosphohydrolase; D-fructose-2,6-bisphosphate 6-phosphohydrolase

## Comment
- cf. EC 3.1.3.46 fructose-2,6-bisphosphate 2-phosphatase.

## History
- EC 3.1.3.54 created 1989

## References
- Purwin C et al. Fructose 2-phosphate, an intermediate of the dephosphorylation of fructose 2,6-bisposphate with purified yeast enzyme. Eur J Biochem 164:27-30 (1986)
- Purwin C et al. Fructofuranose 2-phosphate is the product of dephosphorylation of fructose 2,6-bisphosphate. Eur J Biochem 165:543-5 (1987) PMID:3036508
